# IolR regulon

Organism: Beutenbergia cavernae DSM 12333
Source: RegPrecise 3
Regulator type: Transcription factor
Size: 14 genes in 4 operons
Method: comparative genomics reconstruction; positions are relative to the first gene's start codon

Regulated operons:
Operon iolR
  Sites: CAAATGTTCGGACAAATG at -250 (score 4.6); CGCATGTCCGGACATTTC at -116 (score 4.7)
  iolR (Bcav_0724): Inositol utilization transcriptional regulator, GntR family
Operon Bcav_2551-Bcav_2552-Bcav_2553-Bcav_2554-Bcav_2555
  Site: CCTTTGTCGTAACAAAGT at -34 (score 4.7)
  Bcav_2551: sugar ABC transporter periplasmic protein
  Bcav_2552: sugar ABC transporter permease
  Bcav_2553: sugar ABC transporter permease
  Bcav_2554: sugar ABC transporter, ATP-binding protein
  Bcav_2555: PHP domain-containing protein/metal-dependent phosphoesterase
Operon iolR
  Site: ACATTGAGTTGACATGTT at -38 (score 3.5)
  iolR (Bcav_4190): Inositol utilization transcriptional regulator, GntR family
Operon iolC-iolJ-iolB-iolD-iolA-iolE-iolG
  Sites: GAAATGTCCGGACATGCG at -176 (score 4.7); CATTTGTCCGAACATTTG at -42 (score 4.6)
  iolC (Bcav_0725): 5-keto-2-deoxygluconokinase (EC 2.7.1.92)
  iolJ (Bcav_0726): 5-keto-2-deoxy-D-gluconate-6 phosphate aldolase (EC 4.1.2.29)
  iolB (Bcav_0727): 5-deoxy-glucuronate isomerase (EC 5.3.1.-)
  iolD (Bcav_0728): Epi-inositol hydrolase (EC 3.7.1.-)
  iolA (Bcav_0729): Methylmalonate-semialdehyde dehydrogenase (EC 1.2.1.27)
  iolE (Bcav_0730): Inosose dehydratase (EC 4.2.1.44)
  iolG (Bcav_0731): Myo-inositol 2-dehydrogenase (EC 1.1.1.18)

Biological process: Inositol utilization
Regulator family: GntR/Others
Regulator locus tag: Bcav_0724, Bcav_4190
Regulog: IolR - Micrococcineae
